MIR1292 (Homo sapiens): relations recorded in Comparative Toxicogenomics Database

MIR1292 is affected by doxorubicin [PMID 26842497].